Pathway figure: Mutation of Proteolipid Protein 1 Gene: From Severe Hypomyelinating Leukodystrophy to Inherited Spastic Paraplegia
Paper: Mutation of Proteolipid Protein 1 Gene: From Severe Hypomyelinating Leukodystrophy to Inherited Spastic Paraplegia. Guy Khalaf, et al. Biomedicines. 2022 Jul;10(7):1709. PMC9313024, F5
Text mining of the figure suggests these Mus musculus genes: Plat, te, Plp1

Caption: Consequences of PLP1 point mutations on the cellular physiology. The mutant PLP1 accumulates inside the oligodendrocytes in the endoplasmic reticulum (ER), and they cannot be delivered to the cell membrane. The accumulation is caused by the stable biding of a PLP1 transmembrane domain with calnexin, an ER chaperon protein. The prolonged binding of these two proteins prevents the proper functioning of the ER-associated protein degradation pathway to correctly eliminate the misfolded proteins. Moreover, the cytoplasmic accumulation of misfolded PLP1 and DM20 activates the unfolded protein response (UPR) pathway that aims to rescue the cell by stopping protein translation, degrading misfolded proteins, and increasing the production of chaperon proteins responsible of protein folding. When all the rescue mechanisms of the UPR are in vain, the ultimate response is to induce apoptosis by the activation of the CHOP pathway.
